Potentially HCC-related KEGG pathways
Identification of Potential Diagnostic and Prognostic Pseudogenes in Hepatocellular Carcinoma Based on Pseudogene-miRNA-mRNA Competitive Network. Lijun Yan, et al. Med Sci Monit. 2020;26:e921895-1-e921895-15. PMC7249743, Figure 8

Potentially HCC-related KEGG pathways. (A) Cell cycle, (B) p53 signaling pathway HCC – hepatocellular carcinoma; KEGG – Kyoto Encyclopedia of Genes and Genomes.

Candidate Homo sapiens genes, from OCR of the figure and alias matching: SMC3, E2F4, SMAD2, SMAD3, SMAD4, MDM2, SKP2, BUB3, BUB1, PCNA, CDK7, CDK2, CDK1, CDC45, CDH1, E2F1, DERA, ORC2, ORC3, CDK4, ATM, ATR, FAS, BID, BAX, MYC, CASP3, SIVA1, PIGS, PERP, AIFM2, IGFBP3, MTOR, IGF1, TSC2, PTEN, COP1
